Pathway figure: Management of Multiple Nitrogen Sources during Wine Fermentation by Saccharomyces cerevisiae
Paper: Management of Multiple Nitrogen Sources during Wine Fermentation by Saccharomyces cerevisiae. Lucie Crépin, et al. Appl Environ Microbiol. 2017 Mar 1;83(5):e02617-16. PMC5311416, F6a

Caption: Flux partitioning around threonine and isoleucine metabolism. The flux distribution through the metabolic routes around the threonine node was investigated using stable isotope tracer experiments with 13C-labeled threonine and 13C-labeled isoleucine. (A and D) Portion of consumed (cons) threonine (A) or isoleucine (D) recovered in proteinogenic (prot) threonine, glycine, or isoleucine. The labeled fraction (light color) corresponds to consumed threonine or isoleucine directly incorporated into proteins, while the unlabeled fraction (dark color) represents the amino acids in proteins synthesized de novo from CCM precursors. (B and E) Contribution of threonine (B) or isoleucine (E) catabolism to propanol synthesis. The labeled fraction (light color) corresponds to the fraction of propanol synthesized using the carbon backbone from consumed threonine (B) or isoleucine (E), while the unlabeled fraction (dark color) represents the part of propanol synthesized from CCM via aspartate. Isotopic enrichments (defined as the molar ratio of the quantity of labeled compound to the total quantity of compound) are shown above each bar. The raw data and details of the calculations are provided in the supplemental material. (C and F) Partitioning of fluxes involved in the use of threonine (C) or isoleucine (F) during fermentation. The fraction of consumed threonine or isoleucine catabolized through a pathway, reported in colored boxes, was assessed from the molar ratio of the amount of a labeled proteinogenic amino acid or volatile compound to the amount of consumed amino acid. The fluxes indicated by light blue arrows were not quantified because of the small amounts of metabolites produced, which prevented accurate measurement of labeling incorporation.
